Target family: Trace amine receptor
Class: G protein-coupled receptor

Members:
1. TA1 receptor: TAAR1 (trace amine associated receptor 1)